3-oxo-5,6-dehydrosuberyl-CoA semialdehyde (cpd40149) in ModelSEED biochemistry

formula C29H40N7O19P3S, charge -4; SMILES CC(C)(COP(=O)([O-])OP(=O)([O-])OC[C@H]1O[C@@H](n2cnc3c(N)ncnc32)[C@H](O)[C@@H]1OP(=O)([O-])[O-])[C@@H](O)C(=O)NCCC(=O)NCCSC(=O)CC(=O)CC=CCC=O; InChIKey XYGQIZWAZKPGNV-CECATXLMSA-J

Synonyms: 3,8-dioxooct-5-enoyl-CoA tetraanion; 3-oxo-5,6-dehydrosuberyl-CoA semialdehyde tetraanion; 3-oxo-5,6-dehydrosuberyl-CoA semialdehyde(4-)

ChEBI 63257

Consumed in:
- H2O + NADP + 3-oxo-5,6-dehydrosuberyl-CoA semialdehyde => NADPH + 2 H+ + 3-oxo-5,6-didehydrosuberyl-CoA (rxn50029)
- 3-oxo-5,6-dehydrosuberyl-CoA semialdehyde => H2O + 2-Oxepin-2(3H)-ylideneacetyl-CoA (rxn50031)